N-Acetyl-N6,N6,O-tridemethylpuromycin-5'-phosphate (cpd04326) in ModelSEED biochemistry

formula C21H24N7O9P, charge -2, mass 550.0; SMILES CC(=O)N[C@@H](Cc1ccc(O)cc1)C(=O)N[C@H]1[C@@H](O)[C@H](n2cnc3c(N)ncnc32)O[C@@H]1COP(=O)([O-])[O-]; InChIKey RCAQZKLXYOXGDM-YXDKPKCJSA-L

KEGG C07028

Formed in:
- Acetyl-CoA + N6,N6,O-Trimethylpuromycin-5'-phosphate <=> CoA + H+ + N-Acetyl-N6,N6,O-tridemethylpuromycin-5'-phosphate (rxn03942, EC 2.3.-.-)
Consumed in:
- S-Adenosyl-L-methionine + N-Acetyl-N6,N6,O-tridemethylpuromycin-5'-phosphate <=> S-Adenosyl-homocysteine + H+ + N-Acetyl-N6,O-didemethylpuromycin-5'-phosphate (rxn03943, EC 2.-.-.-)